SORCS3 (Homo sapiens): relations recorded in Comparative Toxicogenomics Database
Pathway Commons computed the links between genes from records about chemicals. Many just mean that two genes share a chemical or a treatment in the cited papers.

SORCS3 has its expression controlled by NOG [PMID 27188386].
SORCS3 is affected by Tungsten carbide [PMID 20105288]; aflatoxin B1 [PMID 30157460]; arsenite(3-) [PMID 23974009]; benzo[a]pyrene [PMID 27901495]; cobalt dichloride [PMID 20105288]; dorsomorphin [PMID 27188386]; ethylparaben [PMID 37690743]; pentanal [PMID 26079696]; sunitinib [PMID 31533062]; temozolomide [PMID 31758290]; triclosan [PMID 30510588]; valproic acid [PMID 23179753, 25979313, 26272509, 27188386, 28001369]; zoledronic acid [PMID 24714768].